MNXR133524: carbonyl reductase (NADPH)

Reaction: indan-1-one (MNXM1480) + H(+) (MNXM1) + NADPH (MNXM738702) = (R)-Indan-1-ol (MNXM163993) + NADP(+) (MNXM5)
Mass and charge balanced.
Compounds:
- indan-1-one (MNXM1480; chebi:17404), C9H8O, charge 0, SMILES O=C1CCC2=CC=CC=C12
- H(+) (MNXM1; mnx:PROTON), H, charge 1, SMILES [H+]
- NADPH (MNXM738702; chebi:57783), C21H26N7O17P3, charge -4, SMILES NC(=O)C1=CN([C@@H]2O[C@H](COP(=O)([O-])OP(=O)([O-])OC[C@H]3O[C@@H](N4C=NC5=C4N=CN=C5N)[C@H](OP(=O)([O-])[O-])[C@@H]3O)[C@@H](O)[C@H]2O)C=CC1
- (R)-Indan-1-ol (MNXM163993; sabiorkM:22958), C9H10O, charge 0, SMILES O[C@@H]1CCC2=CC=CC=C21
- NADP(+) (MNXM5; chebi:58349), C21H25N7O17P3, charge -3, SMILES NC(=O)C1=CC=C[N+]([C@@H]2O[C@H](COP(=O)([O-])OP(=O)([O-])OC[C@H]3O[C@@H](N4C=NC5=C4N=CN=C5N)[C@H](OP(=O)([O-])[O-])[C@@H]3O)[C@@H](O)[C@H]2O)=C1
EC numbers: 1.1.1.184 (carbonyl reductase (NADPH)); 1.1.1.209 (3(or 17)alpha-hydroxysteroid dehydrogenase); 1.1.1.213 (3alpha-hydroxysteroid dehydrogenase (Re-specific)); 1.1.1.50 (3alpha-hydroxysteroid 3-dehydrogenase (Si-specific))

The same reaction in each source database:
- SABIO-RK 7881: NADP+ + (R)-Indan-1-ol = H+ + NADPH + Indanone
